Reaction: diphosphate (MNXM11) + [Methylmalonyl-CoA:pyruvate carboxytransferase] (MNXM18527) + H(+) (MNXM1) + AMP (MNXM728294) = biotin (MNXM304) + ATP (MNXM3) + Apo-[methylmalonyl-CoA-carboxyltransferase] (MNXM96176)
Mass and charge balanced.
Compounds:
- diphosphate (MNXM11; chebi:33019), HO7P2, charge -3, SMILES [H]OP(=O)([O-])OP(=O)([O-])[O-]
- [Methylmalonyl-CoA:pyruvate carboxytransferase] (MNXM18527; keggC:C04682), C17H27N5O4S*2, charge 0, SMILES [*]NC(=O)[C@H](CCCCNC(=O)CCCC[C@@H]1SCC2NC(=O)NC21)NC([*])=O
- H(+) (MNXM1; mnx:PROTON), H, charge 1, SMILES [H+]
- AMP (MNXM728294; chebi:456215), C10H12N5O7P, charge -2, SMILES NC1=NC=NC2=C1N=CN2[C@@H]1O[C@H](COP(=O)([O-])[O-])[C@@H](O)[C@H]1O
- biotin (MNXM304; chebi:57586), C10H15N2O3S, charge -1, SMILES O=C([O-])CCCC[C@@H]1SC[C@@H]2NC(=O)N[C@@H]21
- ATP (MNXM3; chebi:30616), C10H12N5O13P3, charge -4, SMILES NC1=NC=NC2=C1N=CN2[C@@H]1O[C@H](COP(=O)([O-])OP(=O)([O-])OP(=O)([O-])[O-])[C@@H](O)[C@H]1O
- Apo-[methylmalonyl-CoA-carboxyltransferase] (MNXM96176; seedM:cpd12601), C7H14N3O2*2, charge 1, SMILES [*]NC(=O)[C@H](CCCC[NH3+])NC([*])=O

The same reaction in each source database:
- ModelSEED: ATP + BIOT + Apo-[methylmalonyl-CoA-carboxyltransferase] = PPi + AMP + 2 H+ + Holo-[methylmalonyl-CoA-carboxyltransferase]

Names: Biotin:apo[methylmalonyl-CoA:pyruvate carboxyltransferase] ligase (AMP-forming); (AMP-forming); Biotin:apo[methylmalonyl-CoA:pyruvate carboxyltransferase] ligase; R04563; biotin--[methylmalonyl-CoA-carboxytransferase] ligase
EC numbers: 6.3.4.9 (biotin--[methylmalonyl-CoA-carboxytransferase] ligase)
Source identifiers: ModelSEED rxn06727
MetaNetX MNXR135337
